Organism: Homo sapiens

Receptors in cell-cell communication lists:
1. THRA (Thyroid hormone receptor alpha): listed by OmniPath ligrecextra
2. THRB (Thyroid hormone receptor beta): listed by OmniPath ligrecextra

Ligand: DIO3+TG